Proposed metabolic pathway leading to formation of equol from daidzein in a urine sample (modified from reference )
Enantioselective Synthesis of S-Equol from Dihydrodaidzein by a Newly Isolated Anaerobic Human Intestinal Bacterium. Xiu-Ling Wang, et al. Appl Environ Microbiol. 2005 Jan;71(1):214-219. PMC544246, F1
